FUZ: pathway-derived functional interactions
Reactome functional interaction network. Organism: Homo sapiens.

- FUZ acts on [activation] GLI1, GLI2, GLI3, SUFU.
- FUZ is functionally linked, without direction, to [same reaction] DYNC2H1, IFT122, IFT172, IFT52, IFT57, IFT88, KIF3A, KIF7, MKS1, OFD1, RPGRIP1L, TTC21B.